Automatic matches of the figure's words to Drosophila melanogaster gene names (unchecked): tri, tra, tak

Caption: A comprehensive molecular interaction map of TLR signaling network. The SBML and PDF files of the map are available from the . The map can be best viewed in the PDF format. All of the species, proteins, and reactions included in the map are listed in the SBML file when opened by CellDesigner (http://celldesigner.org/). Abbreviations: A20, tumor necrosis factor-inducible protein A20; Akt, v-akt murine thymoma viral oncogene homolog; ASK, apoptosis signal-regulating kinase; ATF, activating transcription factor; Bcl, B-cell CLL/lymphoma; beta-TrCP, beta-transducin repeat-containing protein; BTK, Bruton agammaglobulinemia tyrosine kinase; CaM, calmodulin; CaMKI, calcium/calmodulin-dependent protein kinase; CBP, CREB-binding protein; c-Cbl, Casitas B-lineage lymphoma proto-oncogene; CD, cluster of differentiation; Cdc42, cell division cycle 42 (GTP-binding protein, 25 kDa); CK, casein kinase; c-Myc, v-myc myelocytomatosis viral oncogene homolog; CRE, cAMP response element; CREB, cAMP response element-binding protein; CsgA, major curlin subunit precursor, Salmonella enterica; c-Src, v-src sarcoma (Schmidt–Ruppin A-2) viral oncogene homolog (avian); C-TAK1, MAP/microtubule affinity-regulating kinase 3; CYLD, cylindromatosis (turban tumor syndrome); DAG, diacylglycerol; dsRNA, double-strand RNA; ECSIT, evolutionarily conserved signaling intermediate in toll pathway; EEA, early endosome antigen; eIF, eukaryotic translation initiation factor; Elk-1, ETS domain protein Elk-1; ERK, extracellular signal-regulated kinase; FADD, Fas-associated via death domain; Fos, v-fos FBJ murine osteosarcoma viral oncogene homolog; gp91phox, glycoprotein of 91 kDa from phagocyte oxidase; GSK, glycogen synthase kinase; HDAC, histone deacetylase, HMG, high-mobility group nucleosome-binding domain; hnRNP, heterogeneous nuclear ribonucleoprotein; HSP, heat-shock protein; Ibtk, inhibitor of Bruton agammaglobulinemia tyrosine kinase; ICE, interleukin 1-B-converting enzyme; IκB, nuclear factor of κ light polypeptide gene enhancer in B-cells inhibitor; IKK, I-κ-B kinase; IL, interleukin; IL-1ra, interleukin 1 receptor antagonist; IL-1RAcP, interleukin 1 receptor accessory protein; IP3, inositol 1,4,5-triphosphate; IP3R, inositol 1,4,5-triphosphate receptor; IRAK, interleukin 1 receptor-associated kinase; IRF, interferon-regulatory factor; ISRE, interferon-a-stimulated response element; JNK, c-Jun N-terminal kinase; Jun, v-jun sarcoma virus 17 oncogene homolog (avian); KSR, kinase suppressor of ras; LBP, lipopolysaccharide-binding protein; LPS, lipopolysaccharide; MAPK, mitogen-activated protein kinase; MAPKAPK, mitogen-activated protein kinase-activated protein kinase; MBP, myelin basic protein; MD-2, lymphocyte antigen 96; MEKK, MAPK/ERK kinase kinase; MKK, mitogen-activated protein kinase kinase; MKP, MAP kinase phosphatase; MMT virus, mouse mammary tumor virus; Mnk, MAP kinase interacting serine/threonine kinase; MSK, mitogen- and stress-activated protein kinase; MyD88, myeloid differentiation primary response gene 88; NF-κB, nuclear factor κB; NIK, nuclear factor κB-inducing kinase; NOD, nucleotide-binding oligomerization domain; NSF, N-ethylmaleimide-sensitive factor; NUR77, nuclear receptor subfamily 4, group A, member 1; p62, phosphotyrosine-independent ligand for the Lck SH2 domain p62; PAK, p21-activated kinase; PDK, 3-phosphoinositide-dependent protein kinase; pellino, pellino (Drosophila) homolog; PI(4)P5K, phosphatidylinositol-5-kinase; PI, phosphatidylinositol; Pi, phosphoric ion; PI3,4,5-P3, phosphatidylinositol-3,4,5-triphosphate; PI3,4-P2, phosphatidylinositol-3,4-bisphosphate; PI3K, phosphatidylinositol-3-kinase; PI3-P, phosphatidylinositol-3-phosphate; PI4,5-P2, phosphatidylinositol-4,5-bisphosphate; PI4-P, phosphatidylinositol-4-phosphate; PKA, protein kinase A; PKC, protein kinase C; PKR, eukaryotic translation initiation factor 2-α kinase; PLC, phospholipase C; PLD, phospholipase D; PP, protein phosphatase; Rab, RAS-associated protein; Rabaptin, RAB GTPase-binding effector protein; Rabex, RAB guanine nucleotide exchange factor; Rac, ras-related C3 botulinum toxin substrate; Raf, v-raf-1 murine leukemia viral oncogene homolog; Ras, rat sarcoma viral oncogene homolog; Rho, ras homolog gene family; RhoGDI, GDP dissociation inhibitor; Rin, Ras interaction; RIP, receptor-interacting serine–threonine kinase; RKIP, Raf kinase inhibitor protein; RS virus, respiratory syncytial virus; Sab, SH3-domain-binding protein 5 (BTK-associated); SERCA, sarcoplasmic/endoplasmic reticulum calcium ATPase; SIGIRR, single immunoglobulin and toll-interleukin 1 receptor (TIR) domain; SOCS, suppressor of cytokine signaling; ssRNA, single-strand RNA; ST2L, interleukin 1 receptor-like 1; STF, soluble tuberculosis factor; TAB, transforming growth factor beta-activated kinase-binding protein; TAK, transforming growth factor beta-activated kinase; TBK, TRAF family member-associated nuclear factor κB activator-binding kinase; TICAM, toll-like receptor adaptor molecule; TIFA, TRAF-interacting protein with a forkhead-associated domain; TIR, toll-interleukin 1 receptor; TIRAP, toll-interleukin 1 receptor domain-containing adaptor protein; TLR, toll-like receptor; TOLLIP, toll-interacting protein; TPL, tumor progression locus; TRAF, tumor necrosis factor receptor-associated factor; TRAILR, tumor necrosis factor-related apoptosis-inducing ligand receptor; TRIAD3A, ubiquitin-conjugating enzyme 7-interacting protein 1, isoform A; TRIP, thyroid hormone receptor interactor; Trx, thioredoxin; Ubc, ubiquitin-conjugating enzyme; Uev, ubiquitin-conjugating enzyme E2 variant; Vav1, vav 1 oncogene.
Paper: A comprehensive map of the toll-like receptor signaling network. Kanae Oda, et al. Mol Syst Biol. 2006;2:2006.0015-2006.0015. PMC1681489, F1
Pathway figure: A comprehensive molecular interaction map of TLR signaling network
